Caption: Mechanism of action of MAPK–targeted drugs and immunotherapies. The Ras/Raf/MEK/ERK signaling pathway is activated by several upstream receptor tyrosine kinases. Dabrafenib, vemurafenib and encorafenib are specific BRAF–inhibitors used in the treatment of BRAF–mutant melanoma. In a strategy to vertically target the MAPK signaling pathway, they are used in combination with trametinib, cobimetinib, and binimetinib respectively. Immune checkpoint blockade inhibits the negative regulation of T cell activation, thereby unleashing antitumor T–cell responses. CTLA4, cytotoxic T–lymphocyte antigen 4; PD1, programmed cell death protein 1; PDL–1, programmed death ligand 1; RTK, receptor tyrosine kinase.
Paper: Cross-Resistance Among Sequential Cancer Therapeutics: An Emerging Issue. Rossella Loria, et al. Front Oncol. 2022;12:877380. PMC9259985, F5
Pathway figure: Cross-Resistance Among Sequential Cancer Therapeutics: An Emerging Issue
